Pathway figure: Connection between chloroplast redox/ generation and cytosolic signaling pathways
Paper: Redox- and Reactive Oxygen Species-Dependent Signaling into and out of the Photosynthesizing Chloroplast. Karl-Josef Dietz, et al. Plant Physiol. 2016 Jul;171(3):1541-1550. PMC4936569, Figure 2
Possible Homo sapiens genes, matched automatically to the figure's text: MAPK8, MAPK1, MAPK11, MAP2K3, MAPK14, MAPK3, MAPK10, MAP2K7, MAP2K5, MAP2K6, MAPK12, MAPK9, MAPK13, MAP2K4

Caption: Connection between chloroplast redox/ generation and cytosolic signaling pathways. The focus is given to the MAPK and OXI1 pathways. The high-energy metabolite and are exported and feed into the MAPK pathway. activates the OXI1-dependent pathway. Both processes induce changes in gene expression for acclimation, defense, and eventual cell death. The MAPK pathway also feeds back into the chloroplast and affects . See text for details.
